C2a-C2b:*-C5a:C2b-C2b
KEGG reaction class RC00753 (atom-type changes at the reaction centre, the different atoms and the matched atoms)

Substrate-product pairs:
  6-Oxo-2-hydroxy-7-(4'-chlorophenyl)-3,8,8-trichloroocta-2E,4E,7E-trienoate / 2-Hydroxy-3-chloropenta-2,4-dienoate
  2-Hydroxy-2,4-pentadienoate / 2-Hydroxy-6-ketononatrienedioate
  2-Hydroxy-2,4-pentadienoate / 2-Hydroxy-6-oxonona-2,4-diene-1,9-dioate
  2-Hydroxy-2,4-pentadienoate / 2-Hydroxy-6-oxo-6-(2-carboxyphenyl)-hexa-2,4-dienoate
  2-Hydroxy-2,4-pentadienoate / 2-Hydroxy-6-oxo-6-(4'-chlorophenyl)-hexa-2,4-dienoate
  2-Hydroxy-2,4-pentadienoate / 2-Hydroxy-6-oxo-octa-2,4-dienoate
  2-Hydroxy-2,4-pentadienoate / 2-Hydroxy-6-oxo-6-phenylhexa-2,4-dienoate
  2-Hydroxy-2,4-pentadienoate / 2-Hydroxy-6-oxo-7-methylocta-2,4-dienoate
  2-Hydroxy-2,4-pentadienoate / 2-Hydroxy-6-oxo-6-(2-hydroxyphenyl)-hexa-2,4-dienoate
  2-Hydroxy-2,4-pentadienoate / 2-Hydroxy-6-keto-2,4-heptadienoate
  2-Hydroxy-2,4-pentadienoate / 2-Hydroxy-6-oxo-(2'-aminophenyl)-hexa-2,4-dienoate
  2-Hydroxy-2,4-pentadienoate / 2-Hydroxy-6-oxoocta-2,4,7-trienoate

Reactions:
  6-Oxo-2-hydroxy-7-(4'-chlorophenyl)-3,8,8-trichloroocta-2E,4E,7E-trienoate + H2O <=> 2-(4'-Chlorophenyl)-3,3-dichloropropenoate + 2-Hydroxy-3-chloropenta-2,4-dienoate (R05363)
  2-Hydroxy-6-ketononatrienedioate + H2O <=> 2-Hydroxy-2,4-pentadienoate + Fumarate (R06789)
  2-Hydroxy-2,4-pentadienoate + Succinate <=> 2-Hydroxy-6-oxonona-2,4-diene-1,9-dioate + H2O (R02603)
  2-Hydroxy-6-oxo-6-(2-carboxyphenyl)-hexa-2,4-dienoate + H2O <=> Phthalate + 2-Hydroxy-2,4-pentadienoate (R07802)
  2-Hydroxy-6-oxo-6-(4'-chlorophenyl)-hexa-2,4-dienoate + H2O <=> 4-Chlorobenzoate + 2-Hydroxy-2,4-pentadienoate (R05359)
  2-Hydroxy-6-oxo-octa-2,4-dienoate + H2O <=> 2-Hydroxy-2,4-pentadienoate + Propanoate (R05366)
  2-Hydroxy-6-oxo-6-phenylhexa-2,4-dienoate + H2O <=> Benzoate + 2-Hydroxy-2,4-pentadienoate (R02606)
  2-Hydroxy-6-oxo-7-methylocta-2,4-dienoate + H2O <=> 2-Methylpropanoate + 2-Hydroxy-2,4-pentadienoate (R05364)
  2-Hydroxy-6-oxo-6-(2-hydroxyphenyl)-hexa-2,4-dienoate + H2O <=> Salicylate + 2-Hydroxy-2,4-pentadienoate (R05360)
  2-Hydroxy-2,4-pentadienoate + Acetate <=> 2-Hydroxy-6-keto-2,4-heptadienoate + H2O (R05138)
  2-Hydroxy-6-oxo-(2'-aminophenyl)-hexa-2,4-dienoate + H2O <=> 2-Hydroxy-2,4-pentadienoate + Anthranilate (R05365)
  2-Hydroxy-6-oxoocta-2,4,7-trienoate + H2O <=> 2-Hydroxy-2,4-pentadienoate + Acrylic acid (R05362)

Pathways:
  Phenylalanine metabolism (rn00360)
  Dioxin degradation (rn00621)
  Xylene degradation (rn00622)
  Ethylbenzene degradation (rn00642)
  Styrene degradation (rn00643)
  Metabolic pathways (rn01100)
  Microbial metabolism in diverse environments (rn01120)
  Degradation of aromatic compounds (rn01220)

Orthologs:
  2-hydroxy-6-oxonona-2,4-dienedioate hydrolase [EC:3.7.1.14] (K05714)
  2-hydroxymuconate-semialdehyde hydrolase [EC:3.7.1.9] (K10216)
  2,6-dioxo-6-phenylhexa-3-enoate hydrolase [EC:3.7.1.8] (K10222)
  HOMODA hydrolase [EC:3.7.1.-] (K10623)
  2-hydroxy-6-oxohepta-2,4-dienoate hydrolase [EC:3.7.1.25] (K10702)
  2-hydroxy-6-oxo-6-(2'-carboxyphenyl)-hexa-2,4-dienoate hydrolase [EC:3.7.1.-] (K14604)
  2-hydroxy-6-oxo-6-(2'-aminophenyl)hexa-2,4-dienoate hydrolase [EC:3.7.1.13] (K15756)
  2-hydroxy-6-oxo-octa-2,4-dienoate hydrolase [EC:3.7.1.-] (K18092)
  2,6-dioxo-6-phenylhexa-3-enoate/TCOA hydrolase [EC:3.7.1.-] (K22677)
  2-hydroxy-6-oxo-6-(2-hydroxyphenoxy)-hexa-2,4-dienoate hydrolase [EC:3.7.1.-] (K22717)
